Pathway figure: Expression profile correlation analysis of the flavonoid biosynthetic pathway in the ‘Mara des Bois’ × ‘Elyana’ F1 population
Paper: Identification of candidate flavonoid pathway genes using transcriptome correlation network analysis in ripe strawberry (Fragaria × ananassa) fruits. Jeremy Pillet, et al. J Exp Bot. 2015 Aug;66(15):4455-4467. PMC4507756, F2

Caption: Expression profile correlation analysis of the flavonoid biosynthetic pathway in the ‘Mara des Bois’ × ‘Elyana’ F1 population. Correlations are considered positive when Pearson’s r>0.65 (P<0.05). The thicker the line the more close to 1 the correlation is. PAL, phenylalanine ammonia lyase; C4H, cinnamate-4-hydroxylase; 4CL, 4-coumaroyl:CoA-ligase; CHS, chalcone synthase; CHI, chalcone isomerase; F3H, flavanone 3 hydrolase; F3’H, flavanone 3’ hydrolase; FLS, flavonol synthase; DFR, dihydroflavanol reductase; LAR, leucoanthocyanidin reductase; ANR, anthocyanidin reductase; ANS, anthocyanidin synthase; UFGT, UDP-glucose flavonoid glycosyl transferase.
